3-Oxohexacosyl-CoA (cpd15207) in ModelSEED biochemistry

formula C47H81N7O18P3S, charge -3, mass 1156.0

BiGG 3ohxccoa

Formed in:
- NAD + (S)-3-Hydroxyhexacosyl-CoA <=> NADH + H+ + 3-Oxohexacosyl-CoA (rxn09461)
Consumed in:
- CoA + 3-Oxohexacosyl-CoA <=> Acetyl-CoA + H+ + Lignoceroyl-CoA (rxn09480)